iECIAI1_1343: Lipopolysaccharide Biosynthesis / Recycling
Organism: Escherichia coli IAI1
70 reactions and 52 genes.
The model file names no subsystems; reactions are grouped by the subsystem or pathway that their identifiers have in BiGG, VMH, KEGG or MetaCyc, so a group may be only a fragment of its pathway.

reaction | equation | compartment | EC | gene rule | PMID
UDP-N-acetylglucosamine 4-epimerase | UDP-N-acetyl-D-glucosamine -> UDP-N-acetyl-D-galactosamine | cytosol | 5.1.3.7, 5.1.3.2 | gne [ECIAI1_2117] | -
Enterobacterial common antigen (x4) core oligosaccharide lipid A transport via ABC system (periplasm to extracellular) | ATP C10H12N5O13P3 [cytosol] + (enterobacterial common antigen)x4 core oligosaccharide lipid A [periplasm] + H2O [cytosol] -> ADP C10H12N5O10P2 [cytosol] + (enterobacterial common antigen)x4 core oligosaccharide lipid A [extracellular space] + H+ [cytosol] + Phosphate [cytosol] | several | - | lptA [ECIAI1_3348] and lptB [ECIAI1_3349] and yrbK [ECIAI1_3347] and yjgP [ECIAI1_4492] and yjgQ [ECIAI1_4493] | -
Enterobacterial common antigen transferase (flippase, cytoplasm to periplasm) | Undecaprenyl-diphospho N-acetylglucosamine-N-acetylmannosaminuronate-N-acetamido-4,6-dideoxy-D-galactose [cytosol] -> Undecaprenyl-diphospho N-acetylglucosamine-N-acetylmannosaminuronate-N-acetamido-4,6-dideoxy-D-galactose [periplasm] | several | - | wzxE [ECIAI1_3979] | -
Enterobacterial common antigen polymerase (periplasm) | 2 Undecaprenyl-diphospho N-acetylglucosamine-N-acetylmannosaminuronate-N-acetamido-4,6-dideoxy-D-galactose -> (enterobacterial common antigen)x2 undecaprenyl-diphosphate + H+ + Undecaprenyl diphosphate | periplasm | - | wzyE [ECIAI1_3981] and wzzE [ECIAI1_3972] | -
Enterobacterial common antigen polymerase (periplasm) | (enterobacterial common antigen)x2 undecaprenyl-diphosphate + Undecaprenyl-diphospho N-acetylglucosamine-N-acetylmannosaminuronate-N-acetamido-4,6-dideoxy-D-galactose -> (enterobacterial common antigen)x3 undecaprenyl-diphosphate + H+ + Undecaprenyl diphosphate | periplasm | - | wzyE [ECIAI1_3981] and wzzE [ECIAI1_3972] | -
Enterobacterial common antigen polymerase (periplasm) | (enterobacterial common antigen)x3 undecaprenyl-diphosphate + Undecaprenyl-diphospho N-acetylglucosamine-N-acetylmannosaminuronate-N-acetamido-4,6-dideoxy-D-galactose -> (enterobacterial common antigen)x4 undecaprenyl-diphosphate + H+ + Undecaprenyl diphosphate | periplasm | - | wzyE [ECIAI1_3981] and wzzE [ECIAI1_3972] | -
Lipid A core kinase (periplasm) | Core oligosaccharide lipid A + Undecaprenyl diphosphate -> Core oligosaccharide lipid A diphosphate + Undecaprenyl phosphate | periplasm | - | yeiU [ECIAI1_2256] | -
Core oligosaccharide lipid A diphosphate transport via ABC system (periplasm to extracellular) | ATP C10H12N5O13P3 [cytosol] + Core oligosaccharide lipid A diphosphate [periplasm] + H2O [cytosol] -> ADP C10H12N5O10P2 [cytosol] + Core oligosaccharide lipid A diphosphate [extracellular space] + H+ [cytosol] + Phosphate [cytosol] | several | - | lptA [ECIAI1_3348] and lptB [ECIAI1_3349] and yrbK [ECIAI1_3347] and yjgP [ECIAI1_4492] and yjgQ [ECIAI1_4493] | -
Undecaprenyl phosphate transport (cytoplasm to periplasm) | Undecaprenyl phosphate [periplasm] -> Undecaprenyl phosphate [cytosol] | several | - | - | -
Undecaprenyl phosphate-L-Ara4FN transferase | Undecaprenyl phosphate + Uridine 5''-diphospho-{beta}-4-deoxy-4-formamido-L-arabinose -> Undecaprenyl phosphate-4-amino-4-formyl-L-arabinose + UDP C9H11N2O12P2 | cytosol | - | yfbF [ECIAI1_2330] | -
Undecaprenyl phosphate-L-Ara4FN formylase | H2O + Undecaprenyl phosphate-4-amino-4-formyl-L-arabinose -> Formate + Undecaprenyl phosphate-4-amino-4-deoxy-L-arabinose | cytosol | - | yfbH [ECIAI1_2332] | -
Transport (cytoplasm to periplasm) | Undecaprenyl phosphate-4-amino-4-deoxy-L-arabinose [cytosol] -> Undecaprenyl phosphate-4-amino-4-deoxy-L-arabinose [periplasm] | several | - | yfbW [ECIAI1_2335] and yfbJ [ECIAI1_2336] | -
4-amino-4-deoxy-L-arabinotransferase (LPS lipid A modification, periplasmic face of membrane)) | Core oligosaccharide lipid A + Undecaprenyl phosphate-4-amino-4-deoxy-L-arabinose -> 4-Amino-4-deoxy-L-arabinose modified core oligosaccharide lipid A + Undecaprenyl phosphate | periplasm | - | arnT [ECIAI1_2334] | -
Arabinose modified core oligosaccharide lipid A transport via ABC system (periplasm to extracellular) | 4-Amino-4-deoxy-L-arabinose modified core oligosaccharide lipid A [periplasm] + ATP C10H12N5O13P3 [cytosol] + H2O [cytosol] -> 4-Amino-4-deoxy-L-arabinose modified core oligosaccharide lipid A [extracellular space] + ADP C10H12N5O10P2 [cytosol] + H+ [cytosol] + Phosphate [cytosol] | several | - | lptA [ECIAI1_3348] and lptB [ECIAI1_3349] and yrbK [ECIAI1_3347] and yjgP [ECIAI1_4492] and yjgQ [ECIAI1_4493] | -
Glucosyltransferase I (LPS core synthesis) | Inner core oligosaccharide lipid A (E coli) + UDPglucose -> Glucosyl-inner core oligosaccharide lipid A + H+ + UDP C9H11N2O12P2 | cytosol | - | waaG [ECIAI1_3801] | -
KDO(2)-lipid IV A transport via ABC system (periplasm to extracellular) | ATP C10H12N5O13P3 [cytosol] + H2O [cytosol] + KDO(2)-lipid IV(A) [periplasm] -> ADP C10H12N5O10P2 [cytosol] + H+ [cytosol] + KDO(2)-lipid IV(A) [extracellular space] + Phosphate [cytosol] | several | - | lptA [ECIAI1_3348] and lptB [ECIAI1_3349] and yrbK [ECIAI1_3347] and yjgP [ECIAI1_4492] and yjgQ [ECIAI1_4493] | -
3-deoxy -D-manno-octulosonic -acid 8-phosphate synthase | D-Arabinose 5-phosphate + H2O + Phosphoenolpyruvate -> 3-Deoxy-D-manno-octulosonate 8-phosphate + Phosphate | cytosol | 2.5.1.55 | kdsA [ECIAI1_1236] | -
3-deoxy-manno-octulosonate-8-phosphatase | H2O + 3-Deoxy-D-manno-octulosonate 8-phosphate -> 3-Deoxy-D-manno-2-octulosonate + Phosphate | cytosol | 3.1.3.45 | kdsC [ECIAI1_3346] | -
3-deoxy-manno-octulosonate cytidylyltransferase | CTP C9H12N3O14P3 + 3-Deoxy-D-manno-2-octulosonate -> CMP-3-deoxy-D-manno-octulosonate + Diphosphate | cytosol | 2.7.7.38 | kdsB [ECIAI1_0959] | -
3-deoxy-D-manno-octulosonic acid transferase | CMP-3-deoxy-D-manno-octulosonate + 2,3,2'3'-Tetrakis(beta-hydroxymyristoyl)-D-glucosaminyl-1,6-beta-D-glucosamine 1,4'-bisphosphate -> CMP C9H12N3O8P + H+ + KDO-lipid IV(A) | cytosol | 2.4.99.12 | kdtA [ECIAI1_3803] | -
3-deoxy-D-manno-octulosonic acid transferase | CMP-3-deoxy-D-manno-octulosonate + KDO-lipid IV(A) -> CMP C9H12N3O8P + H+ + KDO(2)-lipid IV(A) | cytosol | 2.4.99.13 | kdtA [ECIAI1_3803] | -
Endotoxin Synthesis (lauroyl transferase) | Dodecanoyl-ACP (n-C12:0ACP) + KDO(2)-lipid IV(A) -> Acyl carrier protein + KDO(2)-lipid IV(A) with laurate | cytosol | 2.3.1.241 | lpxL [ECIAI1_1089] | -
UDP-N-acetylglucosamine acyltransferase | (R)-3-Hydroxytetradecanoyl-[acyl-carrier protein] + UDP-N-acetyl-D-glucosamine <-> Acyl carrier protein + UDP-3-O-(3-hydroxytetradecanoyl)-N-acetylglucosamine | cytosol | 2.3.1.129 | acpP [ECIAI1_1129] and lpxA [ECIAI1_0181] | -
UDP-3-O-acetylglucosamine deacetylase | H2O + UDP-3-O-(3-hydroxytetradecanoyl)-N-acetylglucosamine -> Acetate + UDP-3-O-(3-hydroxytetradecanoyl)-D-glucosamine | cytosol | 3.5.1.108 | lpxC [ECIAI1_0096] | -
UDP-3-O-(3-hydroxymyristoyl)glucosamine acyltransferase | (R)-3-Hydroxytetradecanoyl-[acyl-carrier protein] + UDP-3-O-(3-hydroxytetradecanoyl)-D-glucosamine -> Acyl carrier protein + H+ + UDP-2,3-bis(3-hydroxytetradecanoyl)glucosamine | cytosol | 2.3.1.191 | lpxD [ECIAI1_0179] | -
Lipid A disaccaride synthase | 2,3-Bis(3-hydroxytetradecanoyl)-beta-D-glucosaminyl 1-phosphate + UDP-2,3-bis(3-hydroxytetradecanoyl)glucosamine -> H+ + Lipid A Disaccharide + UDP C9H11N2O12P2 | cytosol | 2.4.1.182 | lpxB [ECIAI1_0182] | -
Tetraacyldisaccharide 4'kinase | ATP C10H12N5O13P3 + Lipid A Disaccharide -> ADP C10H12N5O10P2 + H+ + 2,3,2'3'-Tetrakis(beta-hydroxymyristoyl)-D-glucosaminyl-1,6-beta-D-glucosamine 1,4'-bisphosphate | cytosol | 2.7.1.130 | lpxK [ECIAI1_0956] | -
UDP-sugar hydrolase | H2O + UDP-2,3-bis(3-hydroxytetradecanoyl)glucosamine -> 2 H+ + 2,3-Bis(3-hydroxytetradecanoyl)-beta-D-glucosaminyl 1-phosphate + UMP C9H11N2O9P | cytosol | 3.6.1.54 | lpxH [ECIAI1_0526] | -
Endotoxin Synthesis (myristoyl transferase) | KDO(2)-lipid IV(A) with laurate + Myristoyl-ACP (n-C14:0ACP) -> Acyl carrier protein + KDO(2)-lipid (A) | cytosol | 2.3.1.243 | lpxM [ECIAI1_1942] | -
Heptosyltransferase I (LPS core synthesis) | ADP-L-glycero-D-manno-heptose + KDO(2)-lipid (A) -> ADP C10H12N5O10P2 + H+ + Heptosyl-kdo2-lipidA | cytosol | 2.4 | waaC [ECIAI1_3793] | -
Heptosyltransferase II (LPS core synthesis) | ADP-L-glycero-D-manno-heptose + Heptosyl-kdo2-lipidA -> ADP C10H12N5O10P2 + H+ + Heptosyl-heptosyl-kdo2-lipidA | cytosol | 2 | waaF [ECIAI1_3792] | -
LPS heptose kinase I (LPS core synthesis) | ATP C10H12N5O13P3 + Heptosyl-heptosyl-kdo2-lipidA -> ADP C10H12N5O10P2 + H+ + Phospho-heptosyl-heptosyl-kdo2-lipidA | cytosol | - | waaP [ECIAI1_3800] | -
Heptosyltransferase III (LPS core synthesis) | ADP-L-glycero-D-manno-heptose + Phospho-heptosyl-heptosyl-kdo2-lipidA -> ADP C10H12N5O10P2 + H+ + Heptosyl-phospho-heptosyl-heptosyl-kdo2-lipidA | cytosol | - | waaQ [ECIAI1_3802] | -
LPS heptose kinase II  LPS core synthesis | ATP C10H12N5O13P3 + Heptosyl-phospho-heptosyl-heptosyl-kdo2-lipidA -> ADP C10H12N5O10P2 + H+ + R1 inner core oligosaccharide lipid A E coli C131H210N2O63P4 | cytosol | - | waaY [ECIAI1_3797] | -
LPS heptose kinase II (LPS core synthesis) | ATP C10H12N5O13P3 + Heptosyl-phospho-heptosyl-heptosyl-kdo2-lipidA -> ADP C10H12N5O10P2 + H+ + Phospho-heptosyl-phospho-heptosyl-heptosyl-kdo2-lipidA | cytosol | - | rfaY | -
Lipid A transport via ABC system (periplasm) | ATP C10H12N5O13P3 [cytosol] + H2O [cytosol] + KDO(2)-lipid (A) [cytosol] -> ADP C10H12N5O10P2 [cytosol] + H+ [cytosol] + KDO(2)-lipid (A) [periplasm] + Phosphate [cytosol] | several | - | msbA [ECIAI1_0955] | -
Lipid A transport via ABC system (periplasm to extracellular) | ATP C10H12N5O13P3 [cytosol] + H2O [cytosol] + KDO(2)-lipid (A) [periplasm] -> ADP C10H12N5O10P2 [cytosol] + H+ [cytosol] + KDO(2)-lipid (A) [extracellular space] + Phosphate [cytosol] | several | - | lptA [ECIAI1_3348] and lptB [ECIAI1_3349] and yrbK [ECIAI1_3347] and yjgP [ECIAI1_4492] and yjgQ [ECIAI1_4493] | -
Lipid A:hexadecanoate transferase (n-C16:0) (extracellular membrane) | H+ + Hexadecanoate (n-C16:0) + KDO(2)-lipid (A) -> H2O + Hepta-acylated KDO(2)-lipid (A) | extracellular space | - | crcA [ECIAI1_0606] | -
Phosphoethanolamine transferase (c-C16:1) | KDO(2)-lipid (A) + Phosphatidylethanolamine (dihexadec-9enoyl, n-C16:1) -> 1,2-Diacyl-sn-glycerol (dihexadec-9-enoyl, n-C16:1) + Phosphoethanolamine KDO(2)-lipid (A) | periplasm | - | eptB [ECIAI1_3705] | -
Phosphoethanolamine lipid A transport via ABC system (periplasm to extracellular) | ATP C10H12N5O13P3 [cytosol] + Phosphoethanolamine KDO(2)-lipid (A) [periplasm] + H2O [cytosol] -> ADP C10H12N5O10P2 [cytosol] + Phosphoethanolamine KDO(2)-lipid (A) [extracellular space] + H+ [cytosol] + Phosphate [cytosol] | several | - | lptA [ECIAI1_3348] and lptB [ECIAI1_3349] and yrbK [ECIAI1_3347] and yjgP [ECIAI1_4492] and yjgQ [ECIAI1_4493] | -
Phosphoethanolamine transferase (c-C16:1) | KDO(2)-lipid (A) + Phosphatidylethanolamine (dioctadec-11-enoyl, n-C18:1) -> 1,2-Diacyl-sn-glycerol (dioctadec-11-enoyl, n-C18:1) + Phosphoethanolamine KDO(2)-lipid (A) | periplasm | - | eptB [ECIAI1_3705] | -
Endotoxin Synthesis (palmitoleoyl ACP) | Cis-hexadec-9-enoyl-[acyl-carrier protein] (n-C16:1) + KDO(2)-lipid IV(A) -> Acyl carrier protein + KDO(2)-lipid IV(A) with palmitoleoyl | cytosol | - | ddg [ECIAI1_2444] | -
Endotoxin Synthesis (myristoyl transferase) | KDO(2)-lipid IV(A) with palmitoleoyl + Myristoyl-ACP (n-C14:0ACP) -> Acyl carrier protein + Cold adapted KDO(2)-lipid (A) | cytosol | - | lpxM [ECIAI1_1942] | -
Lipid (cold) A transport via ABC system (periplasm) | ATP C10H12N5O13P3 [cytosol] + H2O [cytosol] + Cold adapted KDO(2)-lipid (A) [cytosol] -> ADP C10H12N5O10P2 [cytosol] + H+ [cytosol] + Cold adapted KDO(2)-lipid (A) [periplasm] + Phosphate [cytosol] | several | - | msbA [ECIAI1_0955] | -
Cold lipid A transport via ABC system (periplasm to extracellular) | ATP C10H12N5O13P3 [cytosol] + H2O [cytosol] + Cold adapted KDO(2)-lipid (A) [periplasm] -> ADP C10H12N5O10P2 [cytosol] + H+ [cytosol] + Cold adapted KDO(2)-lipid (A) [extracellular space] + Phosphate [cytosol] | several | - | lptA [ECIAI1_3348] and lptB [ECIAI1_3349] and yrbK [ECIAI1_3347] and yjgP [ECIAI1_4492] and yjgQ [ECIAI1_4493] | -
O16 antigen (x4) core oligosaccharide lipid A transport via ABC system (periplasm to extracellular) | ATP C10H12N5O13P3 [cytosol] + H2O [cytosol] + (O16 antigen)x4 core oligosaccharide lipid A [periplasm] -> ADP C10H12N5O10P2 [cytosol] + H+ [cytosol] + (O16 antigen)x4 core oligosaccharide lipid A [extracellular space] + Phosphate [cytosol] | several | - | lptA [ECIAI1_3348] and lptB [ECIAI1_3349] and yrbK [ECIAI1_3347] and yjgP [ECIAI1_4492] and yjgQ [ECIAI1_4493] | -
Rhamanosyl-N-acetylglucosamyl-undecaprenyl diphosphate O-acetyltransferase (LPS O16 antigen biosynthesis) | Acetyl-CoA + Rhamanosyl-N-acetylglucosamyl-undecaprenyl diphosphate -> O-acetyl-rhamanosyl-N-acetylglucosamyl-undecaprenyl diphosphate + CoA | cytosol | - | wbbJ | -
Glucosyltransferase II (LPS O16 antigen biosynthesis) | Galactofuranosyl-glucosyl-O-acetyl-rhamanosyl-N-acetylglucosamyl-undecaprenyl diphosphate + UDPglucose -> H+ + O16 antigen undecaprenyl diphosphate + UDP C9H11N2O12P2 | cytosol | - | - | -
Sedoheptulose 7-phosphate isomerase | Sedoheptulose 7-phosphate -> D-Glycero-D-manno-heptose 7-phosphate | cytosol | 5.3.1.28 | lpcA [ECIAI1_0262] | -
D-glycero-D-manno-heptose 7-phosphate kinase | ATP C10H12N5O13P3 + D-Glycero-D-manno-heptose 7-phosphate -> ADP C10H12N5O10P2 + D-Glycero-D-manno-heptose 1,7-bisphosphate + H+ | cytosol | - | rfaE [ECIAI1_3199] | -
D-glycero-D-manno-heptose 1,7-bisphosphate phosphatase | D-Glycero-D-manno-heptose 1,7-bisphosphate + H2O -> D-Glycero-D-manno-heptose 1-phosphate + Phosphate | cytosol | - | gmhB [ECIAI1_0202] | -
D-glycero-D-manno-hepose 1-phosphate adenyltransferase | ATP C10H12N5O13P3 + D-Glycero-D-manno-heptose 1-phosphate + H+ -> ADP-D-glycero-D-manno-heptose + Diphosphate | cytosol | 2.7.7.70 | rfaE [ECIAI1_3199] | -
ADP-D-glycero-D-manno-heptose epimerase | ADP-D-glycero-D-manno-heptose -> ADP-L-glycero-D-manno-heptose | cytosol | 5.1.3.20 | waaD [ECIAI1_3791] | -
UDP-glucuronate C-4'' decarboxylase | NAD+ + UDP-D-glucuronate -> CO2 + NADH + UDP-4-keto-pyranose | cytosol | 1.1.1.305 | yfbG [ECIAI1_2331] | -
UDP-4''-ketopentose:UDP-4-amino-4-deoxy-L-arabinose aminotransferase | L-Glutamate + UDP-4-keto-pyranose <-> 2-Oxoglutarate + Uridine 5''-diphospho-{beta}-4-deoxy-4-amino-L-arabinose | cytosol | 2.6.1.87 | yfbE [ECIAI1_2329] | -
UDP-L-Ara4N formyltransferase | 10-Formyltetrahydrofolate + Uridine 5''-diphospho-{beta}-4-deoxy-4-amino-L-arabinose -> H+ + 5,6,7,8-Tetrahydrofolate + Uridine 5''-diphospho-{beta}-4-deoxy-4-formamido-L-arabinose | cytosol | 2.1.2.13 | yfbG [ECIAI1_2331] | -
Glucosyltransferase I LPS R1 core synthesis | R1 glucosyl inner core oligosaccharide lipid A C137H220N2O68P4 + UDPglucose -> R1 glucosyl glucosyl inner core oligosaccharide lipid A C143H230N2O73P4 + H+ + UDP C9H11N2O12P2 | cytosol | - | waaV [ECIAI1_3795] | -
Galactosyltransferase I  LPS R1 core synthesis | R1 glucosyl glucosyl glucosyl inner core oligosaccharide lipid A C149H240N2O78P4 + UDPgalactose -> R1 galactosyl glucosyl glucosyl glucosyl inner core oligosaccharide lipid A C155H250N2O83P4 + H+ + UDP C9H11N2O12P2 | cytosol | - | waaT [ECIAI1_3798] | -
Galactosyltransferase II  LPS R1 core synthesis | R1 galactosyl glucosyl glucosyl glucosyl inner core oligosaccharide lipid A C155H250N2O83P4 + UDPgalactose -> Core oligosaccharide lipid A + H+ + UDP C9H11N2O12P2 | cytosol | - | waaW [ECIAI1_3796] | -
Core oligosaccharide lipid A transport via ABC system (periplasm) | ATP C10H12N5O13P3 [cytosol] + Core oligosaccharide lipid A [cytosol] + H2O [cytosol] -> ADP C10H12N5O10P2 [cytosol] + Core oligosaccharide lipid A [periplasm] + H+ [cytosol] + Phosphate [cytosol] | several | - | msbA [ECIAI1_0955] | -
Core oligosaccharide lipid A transport via ABC system (periplasm to extracellular) | ATP C10H12N5O13P3 [cytosol] + Core oligosaccharide lipid A [periplasm] + H2O [cytosol] -> ADP C10H12N5O10P2 [cytosol] + Core oligosaccharide lipid A [extracellular space] + H+ [cytosol] + Phosphate [cytosol] | several | - | lptA [ECIAI1_3348] and lptB [ECIAI1_3349] and yrbK [ECIAI1_3347] and yjgP [ECIAI1_4492] and yjgQ [ECIAI1_4493] | -
Core oligosaccharide lipid A:hexadecanoate transferase (n-C16:0) (extracellular membrane) | Core oligosaccharide lipid A + H+ + Hexadecanoate (n-C16:0) -> H2O + Hepta-acylated core oligosaccharide lipid A (E. coli) | extracellular space | - | crcA [ECIAI1_0606] | -
Glucosyltransferase II (LPS core synthesis) | Galactosyl-glucosyl-inner core oligosaccharide lipid A + UDPglucose -> Glucosyl-galactosyl-glucosyl-inner core oligosaccharide lipid A + H+ + UDP C9H11N2O12P2 | cytosol | - | rfaI | -
Glucosyltransferase III (LPS core synthesis) | Glucosyl-galactosyl-glucosyl-inner core oligosaccharide lipid A + UDPglucose -> Glucosyl-glucosyl-galactosyl-glucosyl-inner core oligosaccharide lipid A + H+ + UDP C9H11N2O12P2 | cytosol | - | waaW [ECIAI1_3796] | -
Glucosyltransferase I LPS R1 core synthesis | R1 glucosyl inner core oligosaccharide lipid A with laurate C135H216N2O68P4 + UDPglucose -> R1 glucosyl glucosyl inner core oligosaccharide lipid A with laurate C141H226N2O73P4 + H+ + UDP C9H11N2O12P2 | cytosol | - | waaV [ECIAI1_3795] | -
Galactosyltransferase I  LPS R1 core synthesis | R1 glucosyl glucosyl glucosyl inner core oligosaccharide lipid A with laurate C147H236N2O78P4 + UDPgalactose -> R1 galactosyl glucosyl glucosyl glucosyl inner core oligosaccharide lipid A with laurate C153H246N2O83P4 + H+ + UDP C9H11N2O12P2 | cytosol | - | waaT [ECIAI1_3798] | -
Galactosyltransferase II  LPS R1 core synthesis | R1 galactosyl glucosyl glucosyl glucosyl inner core oligosaccharide lipid A with laurate C153H246N2O83P4 + UDPgalactose -> Core oligosaccharide lipid A with laurate C159H256N2O88P4 + H+ + UDP C9H11N2O12P2 | cytosol | - | waaW [ECIAI1_3796] | -
LPS heptose kinase II  LPS core synthesis | ATP C10H12N5O13P3 + Heptosyl phospho heptosyl heptosyl kdo2 lipidA with laurate C122H195N2O54P3 -> ADP C10H12N5O10P2 + H+ + R1 inner core oligosaccharide lipid A E coli with laurate C129H206N2O63P4 | cytosol | - | waaY [ECIAI1_3797] | -
Phosphoethanolamine lipid IVa transport via vector periplasm to extracellular | Periplasmic lipid A binding protein + 1' Phosphoethanolamin lipidIVa C70H132N3O26P3 -> 1' Phosphoethanolamin lipidIVa C70H132N3O26P3 | periplasm | - | (lptB [ECIAI1_3349] and yjgP [ECIAI1_4492] and yjgQ [ECIAI1_4493]) or (lptB [ECIAI1_3349] and yjgP [ECIAI1_4492] and yjgQ [ECIAI1_4493] and yrbK [ECIAI1_3347]) | -
Phosphoethanolamine lipid IVa transport via vector periplasm to extracellular | 1' Phosphoethanolamin lipidIVa C70H132N3O26P3 [periplasm] -> Periplasmic lipid A binding protein [periplasm] + 1' Phosphoethanolamin lipidIVa C70H132N3O26P3 [extracellular space] | several | - | imp [ECIAI1_0056] and rlpB [ECIAI1_0625] | -

Genes: waaD, rfaE, gmhB, gne, lptA, lptB, yrbK, yjgP, yjgQ, yeiU, msbA, wzyE, wzzE, wzxE, lpxL, lpxM, ddg, waaG, waaP, waaC, waaF, waaQ, kdsB, kdsC, kdsA, arnT, crcA, lpxB, kdtA, wbbJ, eptB, lpcA, lpxK, lpxD, acpP, lpxA, yfbE, lpxC, yfbG, yfbW, yfbJ, yfbH, yfbF, lpxH, imp, rlpB, waaY, waaV, waaW, waaT, rfaY, rfaI